Fnr - Shewanellaceae
Shewanellaceae, RegPrecise 3

Biological process: Anaerobic metabolism
Effector: Oxygen
Regulator family: CRP
Regulator type: Transcription factor
Genomes: Shewanella sp MR-4 (94 genes); Shewanella sp MR-7 (94 genes); Shewanella sp ANA-3 (85 genes); Shewanella oneidensis MR-1 (73 genes); Shewanella piezotolerans WP3 (71 genes); Shewanella denitrificans OS217 (32 genes); Shewanella frigidimarina NCIMB 400 (64 genes); Shewanella putrefaciens CN-32 (82 genes); Shewanella loihica PV-4 (88 genes); Shewanella baltica OS155 (92 genes); Shewanella amazonensis SB2B (84 genes); Shewanella sp W3-18-1 (78 genes); Shewanella woodyi ATCC 51908 (73 genes); Shewanella pealeana ATCC 700345 (90 genes); Shewanella sediminis HAW-EB3 (105 genes); Shewanella halifaxensis HAW-EB4 (96 genes)
Most common sites: ATGATCTGGATCAA, GTGATCTTGATCAA, TTGATCTAGATCAA, TTGATTTGAATCAA, TTGATTTAGATCAA, GTGATGTGAATCAT

Regulated gene orthologs, most conserved first:
- cydA (Cytochrome d ubiquinol oxidase, subunit I (EC 1.10.3.-)): 16 of 16 genomes (Shewmr4_1239, Shewmr7_1310, Shewana3_1241, SO3286, swp_1469, Sden_1274, Sfri_1142, Sputcn32_2641, Shew_1302, Sbal_2979, Sama_2349, Sputw3181_1366, Swoo_1565, Spea_1318, Ssed_3118, Shal_1381)
- cydB (Cytochrome d ubiquinol oxidase, subunit II (EC 1.10.3.-)): 16 of 16 genomes (Shewmr4_1240, Shewmr7_1311, Shewana3_1242, SO3285, swp_1470, Sden_1275, Sfri_1143, Sputcn32_2640, Shew_1303, Sbal_2978, Sama_2348, Sputw3181_1367, Swoo_1566, Spea_1319, Ssed_3117, Shal_1382)
- coxB (Cytochrome c oxidase, polypeptide II (EC 1.9.3.1)): 16 of 16 genomes (Shewmr4_3791, Shewmr7_3864, Shewana3_3991, SO4606, swp_4823, Sden_3517, Sfri_0258, Sputcn32_3782, Shew_0125, Sbal_0154, Sama_3483, Sputw3181_0133, Swoo_0178, Spea_3999, Ssed_0198, Shal_0258)
- coxA (Cytochrome c oxidase, polypeptide I (EC 1.9.3.1)): 16 of 16 genomes (Shewmr4_3792, Shewmr7_3865, Shewana3_3992, SO4607, swp_4824, Sden_3518, Sfri_0257, Sputcn32_3783, Shew_0124, Sbal_0153, Sama_3484, Sputw3181_0132, Swoo_0177, Spea_4000, Ssed_0197, Shal_0257)
- coxZ (Cytochrome c oxidase biogenesis protein, predicted copper delivery): 16 of 16 genomes (Shewmr4_3793, Shewmr7_3866, Shewana3_3993, SO4608, swp_4825, Sden_3519, Sfri_0256, Sputcn32_3784, Shew_0123, Sbal_0152, Sama_3485, Sputw3181_0131, Swoo_0176, Spea_4001, Ssed_0196, Shal_0256)
- coxC (Cytochrome c oxidase, polypeptide III (EC 1.9.3.1)): 16 of 16 genomes (Shewmr4_3794, Shewmr7_3867, Shewana3_3994, SO4609, swp_4826, Sden_3520, Sfri_0255, Sputcn32_3785, Shew_0122, Sbal_0151, Sama_3486, Sputw3181_0130, Swoo_0175, Spea_4002, Ssed_0195, Shal_0255)
- ompW (Outer membrane protein W precursor): 16 of 16 genomes (Shewmr4_2601, Shewmr7_2668, Shewana3_2775, SO1673, swp_3395, Sden_2589, Sfri_1334, Sputcn32_1392, Shew_2554, Sbal_1490, Sama_1371, Sputw3181_2709, Swoo_3207, Spea_2787, Ssed_1469, Shal_2887)
- bfr2 (Bacterioferritin): 16 of 16 genomes (Shewmr4_0944, Shewmr7_0982, Shewana3_0946, SO1111, swp_1175, Sden_0990, Sfri_0957, Sputcn32_0948, Shew_2873, Sbal_0932, Sama_2530, Sputw3181_3228, Swoo_3608, Spea_3095, Ssed_2230, Shal_3179)
- bfr1 (Bacterioferritin): 16 of 16 genomes (Shewmr4_0945, Shewmr7_0983, Shewana3_0947, SO1112, swp_1176, Sden_0991, Sfri_0958, Sputcn32_0949, Shew_2872, Sbal_0933, Sama_2529, Sputw3181_3227, Swoo_3607, Spea_3094, Ssed_2231, Shal_3178)
- uspE (Universal stress protein E): 16 of 16 genomes (Shewmr4_2015, Shewmr7_1960, Shewana3_2116, SO2355, swp_2581, Sden_1842, Sfri_2019, Sputcn32_1950, Shew_1994, Sbal_2210, Sama_1800, Sputw3181_2055, Swoo_2416, Spea_2223, Ssed_2220, Shal_2206)
- ccoN (Cytochrome c oxidase, cbb3-type, subunit CcoN (EC 1.9.3.1)): 16 of 16 genomes (Shewmr4_2006, Shewmr7_1969, Shewana3_2107, SO2364, swp_2572, Sden_1851, Sfri_2010, Sputcn32_1959, Shew_1985, Sbal_2201, Sama_1791, Sputw3181_2046, Swoo_2425, Spea_2214, Ssed_2211, Shal_2197)
- ccoO (Cytochrome c oxidase, cbb3-type, subunit CcoO (EC 1.9.3.1)): 16 of 16 genomes (Shewmr4_2007, Shewmr7_1968, Shewana3_2108, SO2363, swp_2573, Sden_1850, Sfri_2011, Sputcn32_1958, Shew_1986, Sbal_2202, Sama_1792, Sputw3181_2047, Swoo_2424, Spea_2215, Ssed_2212, Shal_2198)
- ccoQ (Cytochrome c oxidase, cbb3-type, subunit CcoQ (EC 1.9.3.1)): 16 of 16 genomes (Shewmr4_2008, Shewmr7_1967, Shewana3_2109, SO2362, swp_2574, Sden_1849, Sfri_2012, Sputcn32_1957, Shew_1987, Sbal_2203, Sama_1793, Sputw3181_2048, Swoo_2423, Spea_2216, Ssed_2213, Shal_2199)
- ccoP (Cytochrome c oxidase, cbb3-type, subunit CcoP (EC 1.9.3.1)): 16 of 16 genomes (Shewmr4_2009, Shewmr7_1966, Shewana3_2110, SO2361, swp_2575, Sden_1848, Sfri_2013, Sputcn32_1956, Shew_1988, Sbal_2204, Sama_1794, Sputw3181_2049, Swoo_2422, Spea_2217, Ssed_2214, Shal_2200)
- ccoH (Cytochrome c oxidase, cbb3-type, biogenesis protein CcoH): 16 of 16 genomes (Shewmr4_2010, Shewmr7_1965, Shewana3_2111, SO2360, swp_2576, Sden_1847, Sfri_2014, Sputcn32_1955, Shew_1989, Sbal_2205, Sama_1795, Sputw3181_2050, Swoo_2421, Spea_2218, Ssed_2215, Shal_2201)
- ccoI (Cytochrome c oxidase, maturation protein CcoI; Copper-translocating P-type ATPase (EC 3.6.3.4)): 16 of 16 genomes (Shewmr4_2011, Shewmr7_1964, Shewana3_2112, SO2359, swp_2577, Sden_1846, Sfri_2015, Sputcn32_1954, Shew_1990, Sbal_2206, Sama_1796, Sputw3181_2051, Swoo_2420, Spea_2219, Ssed_2216, Shal_2202)
- ccoS (Cytochrome c oxidase, maturation protein CcoS, involved in heme b insertion): 16 of 16 genomes (Shewmr4_2012, Shewmr7_1963, Shewana3_2113, SO2358, swp_2578, Sden_1845, Sfri_2016, Sputcn32_1953, Shew_1991, Sbal_2207, Sama_1797, Sputw3181_2052, Swoo_2419, Spea_2220, Ssed_2217, Shal_2203)
- ccoX (Cytochrome c oxidase, cbb3-type, predicted component): 16 of 16 genomes (Shewmr4_2013, Shewmr7_1962, Shewana3_2114, SO2357, swp_2579, Sden_1844, Sfri_2017, Sputcn32_1952, Shew_1992, Sbal_2208, Sama_1798, Sputw3181_2053, Swoo_2418, Spea_2221, Ssed_2218, Shal_2204)
- nrdD (Ribonucleotide reductase of class III (anaerobic), large subunit (EC 1.17.4.2)): 16 of 16 genomes (Shewmr4_2441, Shewmr7_2511, Shewana3_2603, SO2834, swp_3165, Sden_1419, Sfri_2443, Sputcn32_1540, Shew_2449, Sbal_1665, Sama_1275, Sputw3181_2559, Swoo_3049, Spea_2619, Ssed_1600, Shal_2692)
- nrdG (Ribonucleotide reductase of class III (anaerobic), activating protein (EC 1.97.1.4)): 16 of 16 genomes (Shewmr4_2440, Shewmr7_2510, Shewana3_2602, SO2833, swp_3164, Sden_1420, Sfri_2442, Sputcn32_1541, Shew_2448, Sbal_1666, Sama_1276, Sputw3181_2558, Swoo_3048, Spea_2618, Ssed_1601, Shal_2691)
- SO0579 (Predicted serine/threonine protein kinase): 16 of 16 genomes (Shewmr4_0579, Shewmr7_3451, Shewana3_0578, SO0579, swp_4517, Sden_0539, Sfri_3500, Sputcn32_3298, Shew_3263, Sbal_0539, Sama_0541, Sputw3181_0643, Swoo_4155, Spea_0586, Ssed_4012, Shal_0673)
- nrfA (Nitrite reductase, cytochrome c(552) (EC 1.7.2.2)): 15 of 16 genomes (Shewmr4_0659, Shewmr7_3363, Shewana3_0658, SO3980, swp_3958, Sfri_0622, Sputcn32_0685, Shew_0844, Sbal_0794, Sama_0648, Sputw3181_3486, Swoo_0972, Spea_0831, Ssed_0931, Shal_0886)
- ybgT (Cyd operon protein YbgT): 15 of 16 genomes (Shewmr4_1241, Shewmr7_1312, Shewana3_1243, swp_1471, Sden_1276, Sfri_1144, Sputcn32_2639, Shew_1304, Sbal_2977, Sama_2347, Sputw3181_1368, Swoo_1567, Spea_1320, Ssed_3116, Shal_1383)
- fnr (Anaerobic metabolism transcriptional regulator Fnr, Fnr family): 15 of 16 genomes (Shewmr4_2014, Shewmr7_1961, Shewana3_2115, SO2356, swp_2580, Sden_1843, Sputcn32_1951, Shew_1993, Sbal_2209, Sama_1799, Sputw3181_2054, Swoo_2417, Spea_2222, Ssed_2219, Shal_2205)
- SO4504 (Conserved hypothetical protein): 15 of 16 genomes (Shewmr4_3715, Shewmr7_3786, Shewana3_3911, SO4504, swp_5034, Sfri_0052, Sputcn32_0342, Shew_0054, Sbal_4131, Sama_3618, Sputw3181_3866, Swoo_4818, Spea_4142, Ssed_4426, Shal_0100)
- SO4505 (Predicted formate dehydrogenase associated protein): 15 of 16 genomes (Shewmr4_3716, Shewmr7_3787, Shewana3_3912, SO4505, swp_5033, Sfri_0053, Sputcn32_0341, Shew_0055, Sbal_4132, Sama_3617, Sputw3181_3867, Swoo_4817, Spea_4141, Ssed_4425, Shal_0101)
- SO4506 (Predicted iron-sulfur cluster-binding protein): 15 of 16 genomes (Shewmr4_3717, Shewmr7_3788, Shewana3_3913, SO4506, swp_5032, Sfri_0054, Sputcn32_0340, Shew_0056, Sbal_4133, Sama_3616, Sputw3181_3868, Swoo_4816, Spea_4140, Ssed_4424, Shal_0102)
- SO4507 (Predicted formate dehydrogenase-specific chaperone): 15 of 16 genomes (Shewmr4_3718, Shewmr7_3789, Shewana3_3914, SO4507, swp_5031, Sfri_0055, Sputcn32_0339, Shew_0057, Sbal_4134, Sama_3615, Sputw3181_3869, Swoo_4815, Spea_4139, Ssed_4423, Shal_0103)
- fdhX (Formate dehydrogenase subunit or accessory protein): 15 of 16 genomes (Shewmr4_3719, Shewmr7_3790, Shewana3_3915, SO4508, swp_5030, Sfri_0056, Sputcn32_0338, Shew_0058, Sbal_4135, Sama_3614, Sputw3181_3870, Swoo_4814, Spea_4138, Ssed_4422, Shal_0104)
- fdhA1 (Formate dehydrogenase, major subunit (EC 1.2.1.2)): 15 of 16 genomes (Shewmr4_3720, Shewmr7_3791, Shewana3_3916, SO4509, swp_5029, Sfri_0057, Sputcn32_0337, Shew_0059, Sbal_4136, Sama_3613, Sputw3181_3871, Swoo_4813, Spea_4137, Ssed_4421, Shal_0105)
- fdhB1 (Formate dehydrogenase, iron-sulfur subunit (EC 1.2.1.2)): 15 of 16 genomes (Shewmr4_3721, Shewmr7_3792, Shewana3_3917, SO4510, swp_5028, Sfri_0058, Sputcn32_0336, Shew_0060, Sbal_4137, Sama_3612, Sputw3181_3872, Swoo_4812, Spea_4136, Ssed_4420, Shal_0106)
- fdhC1 (Formate dehydrogenase, gamma subunit): 15 of 16 genomes (Shewmr4_3722, Shewmr7_3793, Shewana3_3918, SO4511, swp_5027, Sfri_0059, Sputcn32_0335, Shew_0061, Sbal_4138, Sama_3611, Sputw3181_3873, Swoo_4811, Spea_4135, Ssed_4419, Shal_0107)
- ydhD (Glutaredoxin-related protein): 14 of 16 genomes (Shewmr4_1573, Shewmr7_1648, Shewana3_1640, SO2880, swp_2753, Sden_1640, Sfri_1748, Sputcn32_1688, Shew_1835, Sbal_1783, Sama_1919, Sputw3181_2337, Spea_1964, Shal_2335)
- cyaB (Adenylate cyclase (EC 4.6.1.1)): 14 of 16 genomes (Shewmr4_2867, Shewmr7_2949, Shewana3_3045, SO1329, swp_3798, Sden_2784, Sfri_2947, Sputcn32_1140, Shew_1036, Sbal_1182, Sama_0861, Sputw3181_3024, Spea_1019, Shal_1065)
- narQ (Nitrate/nitrite sensor protein NarQ (EC 2.7.3.-)): 14 of 16 genomes (Shewmr4_0658, Shewmr7_3364, Shewana3_0657, SO3981, Sfri_0621, Sputcn32_0684, Shew_0843, Sbal_0793, Sama_0647, Sputw3181_3487, Swoo_0971, Spea_0830, Ssed_0930, Shal_0885)
- narP (Nitrate/nitrite response regulator protein NarP, LuxR family): 14 of 16 genomes (Shewmr4_0657, Shewmr7_3365, Shewana3_0656, SO3982, Sfri_0620, Sputcn32_0683, Shew_0842, Sbal_0792, Sama_0646, Sputw3181_3488, Swoo_0970, Spea_0829, Ssed_0929, Shal_0884)
- lldP (L-lactate permease): 14 of 16 genomes (Shewmr4_2734, Shewmr7_2807, Shewana3_2904, SO1522, swp_1813, Sfri_2793, Sputcn32_1272, Shew_3135, Sbal_1354, Sama_2439, Sputw3181_2834, Spea_2994, Ssed_0907, Shal_3083)
- dld (Predicted lactate dehydrogenase, Fe-S protein, FAD/FMN-containing): 14 of 16 genomes (Shewmr4_2735, Shewmr7_2808, Shewana3_2905, SO1521, swp_1812, Sfri_2794, Sputcn32_1271, Shew_3136, Sbal_1353, Sama_2440, Sputw3181_2835, Spea_2995, Ssed_0908, Shal_3084)
- frdA (Fumarate reductase, flavoprotein subunit): 14 of 16 genomes (Shewmr4_0404, Shewmr7_3621, Shewana3_0403, SO0398, swp_0430, Sfri_0679, Sputcn32_3439, Shew_0334, Sbal_3750, Sputw3181_0500, Swoo_0509, Spea_0394, Ssed_4114, Shal_3897)
- frdB (Fumarate reductase, iron-sulfur protein (EC 1.3.99.1)): 14 of 16 genomes (Shewmr4_0405, Shewmr7_3620, Shewana3_0404, SO0399, swp_0431, Sfri_0678, Sputcn32_3438, Shew_0335, Sbal_3751, Sputw3181_0501, Swoo_0510, Spea_0395, Ssed_4113, Shal_3896)
- fdhD (Formate dehydrogenase chain D (EC 1.2.1.2)): 13 of 16 genomes (Shewmr4_3714, Shewmr7_3785, Shewana3_3910, SO4503, Sputcn32_0343, Shew_0053, Sbal_4130, Sama_3619, Sputw3181_3865, Swoo_4819, Spea_4143, Ssed_4427, Shal_0099)
- SO4502 (Conserved hupothetical protein): 13 of 16 genomes (Shewmr4_3713, Shewmr7_3784, Shewana3_3909, SO4502, Sputcn32_0344, Shew_0052, Sbal_4129, Sama_3620, Sputw3181_3864, Swoo_4820, Spea_4144, Ssed_4428, Shal_0098)
- napD (Periplasmic nitrate reductase component NapD): 13 of 16 genomes (Shewmr4_0705, Shewmr7_3317, Shewana3_3429, SO0849, swp_4456, Sputcn32_3147, Shew_3205, Sbal_3510, Sputw3181_0796, Swoo_4109, Spea_0624, Ssed_3956, Shal_0716)
- napA (Periplasmic nitrate reductase precursor (EC 1.7.99.4)): 13 of 16 genomes (Shewmr4_0704, Shewmr7_3318, Shewana3_3430, SO0848, swp_4457, Sputcn32_3148, Shew_3206, Sbal_3511, Sputw3181_0795, Swoo_4110, Spea_0623, Ssed_3957, Shal_0715)
- napB (Nitrate reductase cytochrome c550-type subunit): 13 of 16 genomes (Shewmr4_0701, Shewmr7_3321, Shewana3_3433, SO0845, swp_4458, Sputcn32_3151, Shew_3209, Sbal_3512, Sputw3181_0792, Swoo_4111, Spea_0620, Ssed_3960, Shal_0712)
- hyaA (Ni/Fe-hydrogenase, small chain precursor (EC 1.12.5.1)): 13 of 16 genomes (Shewmr4_1822, Shewmr7_2155, Shewana3_1880, SO2099, Sfri_2103, Sputcn32_2088, Shew_1765, Sbal_1889, Sama_1679, Sputw3181_1924, Spea_2033, Ssed_1908, Shal_2261)
- hyaB (Ni/Fe-hydrogenase, large chain (EC 1.12.5.1)): 13 of 16 genomes (Shewmr4_1821, Shewmr7_2156, Shewana3_1879, SO2098, Sfri_2104, Sputcn32_2089, Shew_1764, Sbal_1888, Sama_1678, Sputw3181_1923, Spea_2032, Ssed_1907, Shal_2262)
- hyaC (Ni/Fe hydrogenase, cytochrome b subunit (EC 1.12.5.1)): 13 of 16 genomes (Shewmr4_1820, Shewmr7_2157, Shewana3_1878, SO2097, Sfri_2105, Sputcn32_2090, Shew_1763, Sbal_1887, Sama_1677, Sputw3181_1922, Spea_2031, Ssed_1906, Shal_2263)
- hyaD (Ni/Fe hydrogenase, maturation protease (EC 1.12.5.1)): 13 of 16 genomes (Shewmr4_1819, Shewmr7_2158, Shewana3_1877, SO2096, Sfri_2106, Sputcn32_2091, Shew_1762, Sbal_1886, Sama_1676, Sputw3181_1921, Spea_2030, Ssed_1905, Shal_2264)
- hyaE (Ni/Fe hydrogenase, predicted component (EC 1.12.5.1)): 13 of 16 genomes (Shewmr4_1818, Shewmr7_2159, Shewana3_1876, SO2095, Sfri_2107, Sputcn32_2092, Shew_1761, Sbal_1885, Sama_1675, Sputw3181_1920, Spea_2029, Ssed_1904, Shal_2265)
- hyaF (Ni/Fe hydrogenase, metallocenter assembly protein (EC 1.12.5.1)): 13 of 16 genomes (Shewmr4_1817, Shewmr7_2160, Shewana3_1875, SO2094, Sfri_2108, Sputcn32_2093, Shew_1760, Sbal_1884, Sama_1674, Sputw3181_1919, Spea_2028, Ssed_1903, Shal_2266)
- frdC1 (Fumarate reductase, cytochrome b subunit): 13 of 16 genomes (Shewmr4_0403, Shewmr7_3622, Shewana3_0402, SO0397, swp_0429, Sputcn32_3440, Shew_0333, Sbal_3749, Sputw3181_0499, Swoo_0508, Spea_0393, Ssed_4115, Shal_3898)
- napD2 (Periplasmic nitrate reductase component NapD): 12 of 16 genomes (Shewmr4_1841, Shewmr7_2136, Shewana3_1899, Sden_1496, Sfri_2554, Sputcn32_1902, Shew_1769, Sbal_1909, Sama_1621, Sputw3181_2106, Spea_2428, Ssed_1912)
- napA2 (Periplasmic nitrate reductase precursor (EC 1.7.99.4)): 12 of 16 genomes (Shewmr4_1842, Shewmr7_2135, Shewana3_1900, Sden_1497, Sfri_2553, Sputcn32_1903, Shew_1770, Sbal_1910, Sama_1622, Sputw3181_2105, Spea_2427, Ssed_1913)
- napB2 (Nitrate reductase cytochrome c550-type subunit): 12 of 16 genomes (Shewmr4_1843, Shewmr7_2134, Shewana3_1901, Sden_1498, Sfri_2552, Sputcn32_1904, Shew_1771, Sbal_1911, Sama_1623, Sputw3181_2104, Spea_2426, Ssed_1914)
- napC2 (Cytochrome c-type protein NapC): 12 of 16 genomes (Shewmr4_1844, Shewmr7_2133, Shewana3_1902, Sden_1499, Sfri_2551, Sputcn32_1905, Shew_1772, Sbal_1912, Sama_1624, Sputw3181_2103, Spea_2425, Ssed_1915)
- feoA (Ferrous iron transport protein A): 12 of 16 genomes (Shewmr4_2505, Shewmr7_2573, Shewana3_2671, SO1783, swp_3271, Sputcn32_1480, Shew_2518, Sbal_1594, Sputw3181_2621, Spea_2691, Ssed_1531, Shal_2777)
- feoB (Ferrous iron transport protein B): 12 of 16 genomes (Shewmr4_2504, Shewmr7_2572, Shewana3_2670, SO1784, swp_3270, Sputcn32_1481, Shew_2517, Sbal_1595, Sputw3181_2620, Spea_2690, Ssed_1532, Shal_2776)
- Sama_0549 (Conserved hypothetical protein): 12 of 16 genomes (Shewana3_0738, swp_4510, Sfri_0507, Sputcn32_0777, Shew_3247, Sbal_3565, Sama_0549, Sputw3181_3398, Swoo_4146, Spea_0593, Ssed_4003, Shal_0680)
- mtrD (Periplasmic decaheme cytochrome c, MtrD): 11 of 16 genomes (Shewmr4_2506, Shewmr7_2574, Shewana3_2672, SO1782, swp_3272, Shew_2519, Sbal_1593, Sama_1213, Spea_2692, Ssed_1530, Shal_2778)
- mtrE (Outer membrane protein, MtrE): 11 of 16 genomes (Shewmr4_2507, Shewmr7_2575, Shewana3_2673, SO1781, swp_3273, Shew_2520, Sbal_1592, Sama_1212, Spea_2693, Ssed_1529, Shal_2779)
- mtrF (Decaheme cytochrome c, MtrF): 11 of 16 genomes (Shewmr4_2508, Shewmr7_2576, Shewana3_2674, SO1780, swp_3274, Shew_2521, Sbal_1591, Sama_1211, Spea_2694, Ssed_1528, Shal_2780)
- napE2 (Periplasmic nitrate reductase component NapE): 11 of 16 genomes (Shewmr4_1840, Shewmr7_2137, Shewana3_1898, Sden_1495, Sfri_2555, Sputcn32_1901, Shew_1768, Sbal_1908, Sama_1620, Sputw3181_2107, Spea_2429)
- gltP (Sodium/glutamate symport protein): 11 of 16 genomes (Shewmr4_0764, Shewmr7_3259, Shewana3_3362, SO0922, swp_4258, Sputcn32_0863, Shew_0743, Sputw3181_3312, Spea_0775, Ssed_0862, Shal_0827)
- nrfX (Nitrite reductase, predicted component): 11 of 16 genomes (Shewmr4_3765, Shewmr7_3838, Shewana3_3963, Sfri_0616, Sputcn32_0312, Shew_3155, Sbal_0180, Swoo_0239, Spea_3968, Ssed_0240, Shal_0300)
- nrfB (Nitrite reductase, subunit B): 11 of 16 genomes (Shewmr4_3764, Shewmr7_3837, Shewana3_3962, Sfri_0615, Sputcn32_0313, Shew_3156, Sbal_0181, Swoo_0240, Spea_3967, Ssed_0241, Shal_0301)
- nrfC (Nitrite reductase, 4Fe-4S ferredoxin subunit): 11 of 16 genomes (Shewmr4_3763, Shewmr7_3836, Shewana3_3961, Sfri_0614, Sputcn32_0314, Shew_3157, Sbal_0182, Swoo_0241, Spea_3966, Ssed_0242, Shal_0302)
- nrfD (Nitrite reductase, cytochrome c subunit): 11 of 16 genomes (Shewmr4_3762, Shewmr7_3835, Shewana3_3960, Sfri_0613, Sputcn32_0315, Shew_3158, Sbal_0183, Swoo_0242, Spea_3965, Ssed_0243, Shal_0303)
- moaA (Molybdenum cofactor biosynthesis protein MoaA): 11 of 16 genomes (Shewmr4_0273, Shewmr7_3748, Shewana3_0274, SO4452, Sputcn32_0389, Shew_0087, Sbal_0284, Sama_3524, Sputw3181_0243, Swoo_4793, Ssed_4402)
- moaC (Molybdenum cofactor biosynthesis protein MoaC): 11 of 16 genomes (Shewmr4_0274, Shewmr7_3747, Shewana3_0275, SO4451, Sputcn32_0390, Shew_0089, Sbal_0285, Sama_3526, Sputw3181_0244, Swoo_4791, Ssed_4400)
- moaD (Molybdenum cofactor biosynthesis protein D): 11 of 16 genomes (Shewmr4_0275, Shewmr7_3746, Shewana3_0276, SO4450, Sputcn32_0391, Shew_0090, Sbal_0286, Sama_3527, Sputw3181_0245, Swoo_4790, Ssed_4399)
- moaE (Molybdenum cofactor biosynthesis protein MoaE): 11 of 16 genomes (Shewmr4_0276, Shewmr7_3745, Shewana3_0277, SO4449, Sputcn32_0392, Shew_0091, Sbal_0287, Sama_3528, Sputw3181_0246, Swoo_4789, Ssed_4398)
- modA (Molybdenum ABC transporter, substrate-binding protein (TC 3.A.1.8.1)): 11 of 16 genomes (Shewmr4_0277, Shewmr7_3744, Shewana3_0278, SO4448, Sputcn32_0393, Shew_0092, Sbal_0288, Sama_3529, Sputw3181_0247, Swoo_4788, Ssed_4397)
- modB (Molybdenum ABC transporter, permease protein (TC 3.A.1.8.1)): 11 of 16 genomes (Shewmr4_0278, Shewmr7_3743, Shewana3_0279, SO4447, Sputcn32_0394, Shew_0093, Sbal_0289, Sama_3530, Sputw3181_0248, Swoo_4787, Ssed_4396)
- modC (Molybdenum ABC transporter, ATP-binding protein (TC 3.A.1.8.1)): 11 of 16 genomes (Shewmr4_0279, Shewmr7_3742, Shewana3_0280, SO4446, Sputcn32_0395, Shew_0094, Sbal_0290, Sama_3531, Sputw3181_0249, Swoo_4786, Ssed_4395)
- fdhX2 (Formate dehydrogenase, subunit or accessory protein): 10 of 16 genomes (Shewmr4_3723, Shewmr7_3794, Shewana3_3919, SO4512, Sputcn32_0334, Sama_3610, Sputw3181_3874, Spea_4130, Ssed_4418, Shal_0108)
- fdhA2 (Formate dehydrogenase, major subunit (EC 1.2.1.2)): 10 of 16 genomes (Shewmr4_3724, Shewmr7_3795, Shewana3_3920, SO4513, Sputcn32_0333, Sama_3609, Sputw3181_3875, Spea_4129, Ssed_4417, Shal_0109)
- fdhB2 (Formate dehydrogenase, iron-sulfur subunit (EC 1.2.1.2)): 10 of 16 genomes (Shewmr4_3725, Shewmr7_3796, Shewana3_3921, SO4514, Sputcn32_0332, Sama_3608, Sputw3181_3876, Spea_4128, Ssed_4416, Shal_0110)
- etfD (Electron transfer flavoprotein-ubiquinone oxidoreductase (EC 1.5.5.1)): 10 of 16 genomes (Shewmr4_0272, Shewmr7_3749, Shewana3_0273, SO4453, Sputcn32_0388, Shew_0086, Sama_3523, Sputw3181_0242, Swoo_4794, Ssed_4403)
- napG (Periplasmic nitrate reductase, ferredoxin-type protein NapG): 10 of 16 genomes (Shewmr4_0703, Shewmr7_3319, Shewana3_3431, SO0847, Sputcn32_3149, Shew_3207, Sputw3181_0794, Spea_0622, Ssed_3958, Shal_0714)
- napH (Polyferredoxin NapH (periplasmic nitrate reductase)): 10 of 16 genomes (Shewmr4_0702, Shewmr7_3320, Shewana3_3432, SO0846, Sputcn32_3150, Shew_3208, Sputw3181_0793, Spea_0621, Ssed_3959, Shal_0713)
- hupE (Predicted metal transporter): 9 of 16 genomes (Shewmr4_0396, Shewmr7_3629, Shewana3_0395, SO4304, swp_3063, Sputcn32_3578, Sbal_3991, Sputw3181_3717, Ssed_4125)
- fdhC2 (Formate dehydrogenase, gamma subunit (EC 1.2.1.2)): 9 of 16 genomes (Shewmr4_3726, Shewmr7_3797, Shewana3_3922, SO4515, Sputcn32_0331, Sama_3607, Sputw3181_3877, Spea_4127, Shal_0111)
- aer (Aerotaxis sensor receptor protein): 9 of 16 genomes (Shewmr4_1149, Shewmr7_1220, Shewana3_1150, SO3404, swp_1991, Sputcn32_2726, Sbal_1238, Sputw3181_1286, Shal_2428)
- frdC2 (Fumarate reductase, cytochrome b subunit): 8 of 16 genomes (swp_0428, Sputcn32_3441, Shew_0332, Sputw3181_0498, Swoo_0507, Spea_0392, Ssed_4116, Shal_3899)
- pykA (Pyruvate kinase (EC 2.7.1.40)): 7 of 16 genomes (swp_2388, Shew_2050, Sama_1814, Swoo_2541, Spea_2337, Ssed_2068, Shal_1947)
- cydD (Transport ATP-binding protein CydD): 7 of 16 genomes (Sden_0860, Shew_0613, Sama_2679, Swoo_0710, Spea_3494, Ssed_3849, Shal_3589)
- cydC (Transport ATP-binding protein CydC): 7 of 16 genomes (Sden_0859, Shew_0614, Sama_2678, Swoo_0711, Spea_3493, Ssed_3848, Shal_3588)
- Shew_2655 (Conserved hypothetical protein): 6 of 16 genomes (swp_1107, Shew_2655, Swoo_3303, Spea_3233, Ssed_3185, Shal_3305)
- acnB (Aconitate hydratase 2 (EC 4.2.1.3) / 2-methylisocitrate dehydratase (EC 4.2.1.99)): 6 of 16 genomes (swp_4740, Shew_3424, Swoo_0285, Spea_0425, Ssed_0438, Shal_0482)
- narK (Nitrate/nitrite antiporter): 5 of 16 genomes (Shewmr4_2225, Shewmr7_2301, Swoo_2635, Ssed_1953, Shal_0176)
- narX (Nitrate/nitrite sensor protein NarX (EC 2.7.3.-)): 5 of 16 genomes (Shewmr4_2224, Shewmr7_2300, Swoo_2636, Ssed_1952, Shal_0175)
- narL (Nitrate/nitrite response regulator protein NarL, LuxR family): 5 of 16 genomes (Shewmr4_2223, Shewmr7_2299, Swoo_2637, Ssed_1951, Shal_0174)
- hmp (Nitric oxide dioxygenase (EC 1.14.12.17)): 5 of 16 genomes (Shewmr4_2996, Shewmr7_3077, Shewana3_3174, Sfri_3699, Sbal_1014)
- Sama_2599 (Predicted lipoprotein): 5 of 16 genomes (Shewmr4_1948, Shewmr7_2028, Sfri_3610, Sama_2599, Ssed_2168)
- hcp (Hydroxylamine reductase (EC 1.7.-.-)): 5 of 16 genomes (Sfri_3609, Shew_1069, Sama_0895, Swoo_1260, Ssed_1165)
- hcr (HCP oxidoreductase, NADH-dependent): 5 of 16 genomes (Sfri_3608, Shew_1070, Sama_0896, Swoo_1261, Ssed_1166)
- nifS (Cysteine desulfurase (EC 2.8.1.7)): 4 of 16 genomes (swp_4605, Shew_3354, Swoo_0566, Spea_0544)
- Sama_1615 (Predicted exported protein): 4 of 16 genomes (swp_2784, Swoo_2688, Spea_2437, Shal_1843)
- sucA (2-oxoglutarate dehydrogenase E1 component (EC 1.2.4.2)): 4 of 16 genomes (swp_2949, Sama_1427, Spea_1788, Shal_2489)
- sucB (2-oxoglutarate dehydrogenase, E2 component (EC 1.2.4.2)): 4 of 16 genomes (swp_2948, Sama_1428, Spea_1789, Shal_2488)
- sucC (Succinyl-CoA ligase, ADP-forming, beta chain (EC 6.2.1.5)): 4 of 16 genomes (swp_2947, Sama_1429, Spea_1790, Shal_2487)
- sucD (Succinyl-CoA ligase, alpha chain (EC 6.2.1.5)): 4 of 16 genomes (swp_2946, Sama_1430, Spea_1791, Shal_2486)
- moaB (Molybdenum cofactor biosynthesis protein MoaB): 4 of 16 genomes (Shew_0088, Sama_3525, Swoo_4792, Ssed_4401)
- nqrA1 (Na(+)-translocating NADH-quinone reductase, subunit A (EC 1.6.5.-)): 3 of 16 genomes (Shewmr4_0748, Shewmr7_3272, Sama_2981)
- nqrB1 (Na(+)-translocating NADH-quinone reductase, subunit B (EC 1.6.5.-)): 3 of 16 genomes (Shewmr4_0749, Shewmr7_3271, Sama_2980)
- nqrC1 (Na(+)-translocating NADH-quinone reductase, subunit C (EC 1.6.5.-)): 3 of 16 genomes (Shewmr4_0750, Shewmr7_3270, Sama_2979)
- nqrD1 (Na(+)-translocating NADH-quinone reductase, subunit D (EC 1.6.5.-)): 3 of 16 genomes (Shewmr4_0751, Shewmr7_3269, Sama_2978)
- nqrE1 (Na(+)-translocating NADH-quinone reductase, subunit E (EC 1.6.5.-)): 3 of 16 genomes (Shewmr4_0752, Shewmr7_3268, Sama_2977)
- nqrF1 (Na(+)-translocating NADH-quinone reductase, subunit F (EC 1.6.5.-)): 3 of 16 genomes (Shewmr4_0753, Shewmr7_3267, Sama_2976)
- Sfri_3879 (Predicted sodium/sulphate symporter): 3 of 16 genomes (swp_0240, Sfri_3879, Ssed_0363)
- Spea_3602 (Predicted sensor histidine kinase, two-component system): 3 of 16 genomes (swp_0691, Spea_3602, Shal_3691)
- Spea_3601 (Predicted response regulator, two-component system): 3 of 16 genomes (swp_0692, Spea_3601, Shal_3690)
- Shal_3689 (Doubled CXXCH motif protein): 3 of 16 genomes (swp_0694, Spea_3600, Shal_3689)
- oprP (Phosphate-specific outer membrane porin): 3 of 16 genomes (swp_0235, Sfri_3882, Ssed_0367)
- phoX (Conserved hypothetical protein): 3 of 16 genomes (swp_0234, Sfri_3883, Ssed_0368)
- phoU (Phosphate transport regulatory protein): 3 of 16 genomes (swp_0233, Sfri_3884, Ssed_0369)
- aceB (Malate synthase (EC 2.3.3.9)): 3 of 16 genomes (Sbal_1316, Spea_1290, Shal_1352)
- narG (Respiratory nitrate reductase, alpha chain (EC 1.7.99.4)): 3 of 16 genomes (Swoo_2634, Ssed_1954, Shal_0177)
- narH (Respiratory nitrate reductase, beta chain (EC 1.7.99.4)): 3 of 16 genomes (Swoo_2633, Ssed_1955, Shal_0178)
- narJ (Respiratory nitrate reductase, delta chain (EC 1.7.99.4)): 3 of 16 genomes (Swoo_2632, Ssed_1956, Shal_0179)
- narI (Respiratory nitrate reductase, gamma chain (EC 1.7.99.4)): 3 of 16 genomes (Swoo_2631, Ssed_1957, Shal_0180)
- pit (Predicted inorganic phosphate transporter): 2 of 16 genomes (Sfri_3885, Ssed_0370)
- aceA (Isocitrate lyase (EC 4.1.3.1)): 1 of 16 genomes (Sbal_1317)
